Candidate Homo sapiens genes, from OCR of the figure and alias matching: PDPK1, KRAS, CTNNB1

Caption: Akt inhibition compared with Her2/EGFR-targeted therapy in breast cancer cells. The mechanisms of actions of different drugs targeting Her2+ breast cancer cells. Akt interconnects different cellular organelles to hijack cellar metabolism, forcefully alters the TME, and promotes breast cancer progression and metastasis. T-DM1, a monoclonal antibody (trastuzumab) conjugated with a small molecule (DM1), is an innovative drug against Her2+ breast cancer, which targets both Her2 signalling and tubulin polymerization. However, internalized DM1 can still be targeted by MDRs and GSH/ROS-mediated recycling systems. Direct targeting of Akt in combination with common chemotherapy reverses resistance to chemotherapy. MK-2206, ipatasertib, capivasertib, and uprosertib are well-studied Akt inhibitors.
Paper: Chemoresistance in breast cancer: PI3K/Akt pathway inhibitors vs the current chemotherapy. Parham Jabbarzadeh Kaboli, et al. Am J Cancer Res. 2021;11(10):5155-5183. PMC8569340, F2
Pathway figure: Chemoresistance in breast cancer: PI3K/Akt pathway inhibitors vs the current chemotherapy
